fatty-acid peroxygenase
Rhea reaction RHEA:48360

Enzyme classification: EC 1.11.2.4, fatty-acid peroxygenase
Equation: a 1,2-saturated fatty acid + H2O2 = a 2-hydroxy fatty acid + H2O
Left side:
- a 1,2-saturated fatty acid [2-saturated fatty acid anion]: CHEBI:83955; formula C2H2O2R, charge -1; SMILES *CC(=O)[O-]
- H2O2 [hydrogen peroxide]: CHEBI:16240; formula H2O2, charge 0; SMILES OO
Right side:
- a 2-hydroxy fatty acid [2-hydroxy fatty acid anion]: CHEBI:76176; formula C2H2O3R, charge -1; SMILES *C(O)C(=O)[O-]
- H2O [water]: CHEBI:15377; formula H2O, charge 0; SMILES O
Reaction SMILES (left to right): *CC(=O)[O-].[H]OO[H]>>*C(O)C(=O)[O-].[H]O[H]
Status: approved, chemically balanced.
Cross-references: KEGG R09740; MetaCyc RXN-11820
General form of 3 reaction(s):
- tetradecanoate + H2O2 = (2R)-hydroxytetradecanoate + H2O (RHEA:46028)
- tetradecanoate + H2O2 = (2S)-hydroxytetradecanoate + H2O (RHEA:46032)
- dodecanoate + H2O2 = 2-hydroxydodecanoate + H2O (RHEA:57476)

Enzymes curated in Swiss-Prot (2 proteins, 2 organisms):
- Bacillus methanolicus (strain MGA3 / ATCC 53907): cypC, Fatty-acid peroxygenase (I3DZK9; experimental; PMID:30119014)
- Bacillus subtilis (strain 168): cypC, Fatty-acid peroxygenase (O31440; physiological direction left-to-right; experimental; PMID:10529095)

Literature: PMID:20490877, PMID:8647293, PMID:15062772, PMID:10920253, PMID:12519760, PMID:9644252, PMID:11827534, PMID:10529095
